Reaction: hexadecanoyl-CoA (MNXM1106160) + 2 a reduced b-type cytochrome (MNXM726611) + O2 (MNXM735438) = (14E)-hexadecenoyl-CoA (MNXM146459) + 2 an oxidized b-type cytochrome (MNXM726594) + 2 H2O (WATER)
Not balanced or not checked.
Compounds:
- hexadecanoyl-CoA (MNXM1106160; chebi:57379), C37H62N7O17P3S, charge -4, SMILES CCCCCCCCCCCCCCCC(=O)SCCNC(=O)CCNC(=O)[C@H](O)C(C)(C)COP(=O)([O-])OP(=O)([O-])OC[C@H]1O[C@@H](N2C=NC3=C2N=CN=C3N)[C@H](O)[C@@H]1OP(=O)([O-])[O-]
- a reduced b-type cytochrome (MNXM726611; metacycM:Cytochromes-B-Reduced), C34H30FeN4O4*, charge -2, SMILES [*][Fe-2]123N4C5=CC6=[N+]1C(=CC1=C(C=C)C(C)=C(C=C7C(C)=C(CCC(=O)[O-])C(=[N+]72)C=C4C(CCC(=O)[O-])=C5C)N13)C(C)=C6C=C
- O2 (MNXM735438; chebi:15379), O2, charge 0, SMILES O=O
- (14E)-hexadecenoyl-CoA (MNXM146459; chebi:85927), C37H60N7O17P3S, charge -4, SMILES C/C=C/CCCCCCCCCCCCC(=O)SCCNC(=O)CCNC(=O)[C@H](O)C(C)(C)COP(=O)([O-])OP(=O)([O-])OC[C@H]1O[C@@H](N2C=NC3=C2N=CN=C3N)[C@H](O)[C@@H]1OP(=O)([O-])[O-]
- an oxidized b-type cytochrome (MNXM726594; metacycM:Cytochromes-B-Oxidized), C34H30FeN4O4*, charge -1, SMILES [*][Fe-]123N4C5=CC6=[N+]1C(=CC1=C(C=C)C(C)=C(C=C7C(C)=C(CCC(=O)[O-])C(=[N+]72)C=C4C(CCC(=O)[O-])=C5C)N13)C(C)=C6C=C
- H2O (WATER; mnx:WATER), H2O, charge 0, SMILES [H]O[H]

The same reaction in each source database:
- MetaCyc: palmitoyl-CoA + 2 a ferrocytochrome b5 + dioxygen + 2 H+ => (14E)-hexadec-14-enoyl-CoA + 2 a ferricytochrome b5 + 2 H2O

Names: palmitoyl-CoA 14-(E/Z)-desaturase
EC numbers: 1.14.19.32 (palmitoyl-CoA 14-(E/Z)-desaturase)
Source identifiers: MetaCyc RXN-16230
MetaNetX MNXR150978
